GSTP1: innate immunity interactions
Curated in InnateDB. Organism: Homo sapiens.

FANCC physically associates with GSTP1 (physical association; GSTP1 DNA). coimmunoprecipitation, lymphoblast, PMID 11433346
FANCC physically associates with GSTP1 (physical association; GSTP1 DNA). coimmunoprecipitation, lymphocyte, bone marrow cell line, PMID 11433346
GSTP1 physically associates with PTN (physical association; GSTP1 DNA). two hybrid, PMID 16169070
HIST4H4 physically associates with GSTP1 promoter (physical association; GSTP1 DNA). chromatin immunoprecipitation assay, lymphocyte, PMID 15765097
MAPK14 physically associates with GSTP1 (physical association; GSTP1 DNA). coimmunoprecipitation, epithelial cell, cervical cancer cell line, PMID 16636664
MAPK8 physically associates with GSTP1 (physical association; GSTP1 DNA). coimmunoprecipitation, epithelial cell, cervical cancer cell line, PMID 16636664
SUMO4 physically associates with GSTP1 (physical association; GSTP1 DNA). coimmunoprecipitation, epithelial cell, embryonic kidney cell line, PMID 16236267
TGM2 physically associates with GSTP1 (physical association; GSTP1 DNA). coimmunoprecipitation, neuroblast, neuroblastoma cell line, PMID 9973324
TRAF2 physically associates with GSTP1 (physical association; GSTP1 DNA). coimmunoprecipitation, epithelial cell, cervical cancer cell line, PMID 16636664
TUBB physically associates with GSTP1 (physical association; GSTP1 DNA). coimmunoprecipitation, neuroblast, neuroblastoma cell line, PMID 9973324